Caption: Potential metabolic functions of MCCase. MCCase catalyzes the ATP-dependent carboxylation of MC-CoA to form MG-CoA. This reaction may be required in the catabolism of Leu to acetoacetate and acetyl-CoA (reactions 1–6). MCCase may also function to convert mevalonate (MVA) to acetoacetate and acetyl-CoA (via isopentenyl pyrophosphate [IPP] and 3-methylcrotonoic acid) by the “mevalonate shunt.” A third function of MCCase may be as part of an isoprenoid catabolic pathway (via geranoyl-CoA). Reactions 4 to 6 are common to all three processes. The products of these processes, acetoacetate and acetyl-CoA, can be further metabolized to isoprenoids, polyketide derivatives (e.g. flavonoids, stilbenoids), and fatty acids, to Glc in tissues engaging the glyoxylate cycle, or respired to CO2 in the tricarboxylic acid cycle. The enzymes of Leu catabolism are: (a) branched-chain amino acid aminotransferase, (b) BCKDH complex, (c) branched-chain acyl-CoA dehydrogenase, (d) MCCase, (e) MG-CoA hydratase, and (f) HMG-CoA lyase. The asterisks denote the carbon atom expected to be radioactively labeled when NaH14CO3 is supplied for the MCCase reaction.
Paper: 3-Methylcrotonyl-Coenzyme A Carboxylase Is a Component of the  Mitochondrial Leucine Catabolic Pathway in Plants. Marc D. Anderson, et al. Plant Physiol. 1998 Dec;118(4):1127-1138. PMC34729, F1
Pathway figure: Potential metabolic functions of MCCase
